mmu-miR-673-3p
Mus musculus, miRTarBase

Content: experimentally tested microRNA to target interactions; genes are those of the organism named

Weak evidence from HITS-CLIP, PMID 21258322 (5):
- H2-Q4 (histocompatibility 2, Q region locus 4)
- Inpp5e (inositol polyphosphate-5-phosphatase E)
- Nat8f3 (N-acetyltransferase 8 (GCN5-related) family member 3)
- Tfcp2 (transcription factor CP2)
- Tox4 (TOX high mobility group box family member 4)

Weak evidence from HITS-CLIP, PMID 23597149 (1):
Arpc4
